A lipid-related gene of Mus musculus (LIPID MAPS Proteome Database).

Function: Intracellular transport of retinol.
Similarity: Belongs to the calycin superfamily. Fatty-acid binding protein (FABP) family. {ECO:0000305}.
Subcellular Location: Cytoplasm.
Reactome pathways: Retinoid cycle disease events; Retinoid metabolism and transport; The canonical retinoid cycle in rods (twilight vision)
GO function: retinal binding (IEA); retinoid binding (TAS); retinol binding (IEA); transporter activity (IEA)
GO process: regulation of granulocyte differentiation (IMP); response to vitamin A (IMP); retinoic acid biosynthetic process (IEA); retinoic acid metabolic process (IMP); retinol metabolic process (IMP)
GO component: cell body (IEA); cytosol (IEA)
Domains: Calycin; Calycin-like; Cytosolic fatty-acid binding; Lipocalin/cytosolic fatty-acid binding domain

Name of this entry: Rbp1, retinol binding protein 1, cellular (Mus musculus).